Organism: Salinispora tropica (strain ATCC BAA-916 / DSM 44818 / JCM 13857 / NBRC 105044 / CNB-440)

Sub-pathway: AMP from ADP
Step 1 of 1: Adenylate kinase, gene adk (Strop_3902), UniProt A4XBM5, EC 2.7.4.3
  AMP + ATP = 2 ADP [RHEA:12973]
  Location: Cytoplasm
  Function: Catalyzes the reversible transfer of the terminal phosphate group between ATP and AMP. Plays an important role in cellular energy homeostasis and in adenine nucleotide metabolism.
  Evidence for the pathway: by sequence model

Sub-pathway: AMP from adenine
Step 1 of 1: Adenine phosphoribosyltransferase, gene apt (Strop_1814), UniProt A4X5X7, EC 2.4.2.7
  AMP + diphosphate = 5-phospho-alpha-D-ribose 1-diphosphate + adenine [RHEA:16609]
  Location: Cytoplasm
  Function: Catalyzes a salvage reaction resulting in the formation of AMP, that is energically less costly than de novo synthesis.
  Evidence for the pathway: by sequence model

Pathway: AMP biosynthesis via salvage pathway (purine metabolism) in Salinispora tropica (strain ATCC BAA-916 / DSM 44818 / JCM 13857 / NBRC 105044 / CNB-440).
